# Centrosome
Organism: Homo sapiens
Source: HPA subcellular, main location

Members (88):
- ADPGK, AHI1, ALDH8A1, AMN1, AUNIP, BRMS1, C2orf74, CBY1, CDIP1, CEP128, CEP250, CETN3, CLEC11A, CLRN1, CNTLN, CPAP, CRMP1, DAPK1, DUSP21, DYNC1LI1, EEF1AKMT3, EMC6, ERCC6L, FBXO9, FCHO2, FGF11, FKBP11, FNTB, GRAP, GRAPL, GTSE1, INPP4B, INTS6L, ITPRIPL2, KCNH5, KCTD16, KIAA0753, KIFC1, KLHL21, LEPROT, LGI2, LGR4, LMF2, LRRCC1, LTB, MTMR11, MTMR9, MZT2A, MZT2B, OAS2
- OBSL1, OR4N4, OR4N4C, PAFAH1B1, PAOX, PCLAF, PCNT, PLEKHG7, PLEKHH1, PLEKHS1, PLK4, PNMA5, POFUT1, RGL4, RHEBL1, RMDN1, SERPINB6, SLAIN2, SLC1A4, ST7L, STK32A, THAP6, TMEM170B, TMEM63C, TMEM86B, TOP6BL, TRIM2, TRIM34, TRIM38, TTC39A, TTC6, TTI2, TUBGCP4, UBL3, UBXN2A, ZNF616, ZNF620, ZNF766